L-leucine biosynthesis in Herpetosiphon aurantiacus (strain ATCC 23779 / DSM 785 / 114-95)

Class: Amino-acid biosynthesis

Sub-pathway: L-leucine from 3-methyl-2-oxobutanoate
Step 2 of 4: 3-isopropylmalate dehydratase large subunit, gene leuC (Haur_3302), UniProt A9B805, EC 4.2.1.33
  (2R,3S)-3-isopropylmalate = (2S)-2-isopropylmalate [RHEA:32287]
  Cofactors: [4Fe-4S] cluster
  Evidence for the pathway: by sequence model
Step 2 of 4: 3-isopropylmalate dehydratase small subunit, gene leuD (Haur_4440), UniProt A9AZ32, EC 4.2.1.33
  (2R,3S)-3-isopropylmalate = (2S)-2-isopropylmalate [RHEA:32287]
  Function: Catalyzes the isomerization between 2-isopropylmalate and 3-isopropylmalate, via the formation of 2-isopropylmaleate.
  Evidence for the pathway: by sequence model
